A lipid-related gene of Mus musculus (LIPID MAPS Proteome Database).

Function: Calmodulin mediates the control of a large number of enzymes, ion channels, aquaporins and other proteins by Ca(2+). Among the enzymes to be stimulated by the calmodulin-Ca(2+) complex are a number of protein kinases and phosphatases. Together with CCP110 and centrin, is involved in a genetic pathway that regulates the centrosome cycle and progression through cytokinesis (By similarity). {ECO:0000250}.
Ptm: Phosphorylation results in a decreased activity. {ECO:0000250}.
Ptm: Ubiquitination results in a strongly decreased activity. {ECO:0000250}.
Similarity: Belongs to the calmodulin family. {ECO:0000305}.
Similarity: Contains 4 EF-hand domains. {ECO:0000255 PROSITE- ProRule:PRU00448}.
Subcellular Location: Cytoplasm, cytoskeleton, spindle. Cytoplasm, cytoskeleton, spindle pole. Note=Distributed throughout the cell during interphase, but during mitosis becomes dramatically localized to the spindle poles and the spindle microtubules. {ECO:0000250}.
Subunit: Interacts with CEP97, CCP110, MYO1C, TTN/titin and SRY. Interacts with MYO10. Interacts with RRAD (By similarity). Interacts with USP6; the interaction is calcium dependent (By similarity). Interacts with CDK5RAP2. Interacts with SCN5A (By similarity). Interacts with FCHO1. Interacts with MIP in a 1:2 stoichiometry; the interaction with the cytoplasmic domains from two MIP subunits promotes MIP water channel closure. Interacts with ORAI1; this may play a role in the regulation of ORAI1- mediated calcium transport (By similarity). Interacts with RYR1 and RYR2. Interacts with MYO5A. {ECO:0000250, ECO:0000269 PubMed:17151196, ECO:0000269 PubMed:18650434}.
KEGG pathways: cAMP signaling pathway; cGMP-PKG signaling pathway; Inflammatory mediator regulation of TRP channels; Oxytocin signaling pathway
GO function: calcium ion binding (IEA); protein phosphatase activator activity (IEA)
GO process: detection of calcium ion (IEA); positive regulation of cyclic nucleotide metabolic process (IEA); positive regulation of cyclic-nucleotide phosphodiesterase activity (IEA); positive regulation of phosphoprotein phosphatase activity (IEA); positive regulation of protein dephosphorylation (IEA); positive regulation of ryanodine-sensitive calcium-release channel activity (IEA); regulation of cardiac muscle contraction (IEA); regulation of cytokinesis (IEA); regulation of heart rate (IEA); regulation of release of sequestered calcium ion into cytosol by sarcoplasmic reticulum (IEA); substantia nigra development (IEA)
GO component: calcium channel complex (IEA); centrosome (IEA); cytosol (TAS); extracellular vesicular exosome (IEA); sarcomere (IEA); spindle microtubule (IEA); spindle pole (IEA)
Domains: EF-Hand 1, calcium-binding site; EF-hand domain; EF-hand domain pair

Together, these records describe Calm1, calmodulin 1 (Mus musculus).